Compound: Aphidicolin
KEGG compound C06088

Properties:
* Formula: C20H34O4
* Exact mass: 338.2457
* Mol weight: 338.48

Reactions:
* Aphidicolan-16beta-ol <=> Aphidicolin (R06316)
* Aphidicol-16-ene <=> Aphidicolin (R06317)

Pathways:
* Diterpenoid biosynthesis (map00904)
* Biosynthesis of secondary metabolites (map01110)

Classification:
* Lipids > PR  Prenol lipids > PR01 Isoprenoids > PR0104 C20 isoprenoids (diterpenes) > PR010416 Aphidicolane diterpenoids
* Phytochemical compounds > Terpenoids > Diterpenoids (C20) > Aphidicolane

Cross-references:
* CAS: 38966-21-1
* PubChem: 8354
* ChEBI: 182955 2766
* KNApSAcK: C00000873 C00023944
* PDB-CCD: 2ZE[PDBj]
* J-GLOBAL: J19.324K
